Regulon: MtlR regulon
Species: Bacillus amyloliquefaciens FZB42
Database: RegPrecise 3
Biological process: Mannitol utilization
Effector: MtlA, mannitol-specific enzyme IICB PTS component; HPr, phosphocarrier protein
Regulator family: BglG
Regulator locus tag: RBAM_004390
Regulog: MtlR - Bacillales
Regulator type: Transcription factor
Regulation mode: activator
Size: 4 genes in 2 operons
Method: comparative genomics reconstruction; positions are relative to the first gene's start codon

Regulated operons:
- mtlA-mtlF-mtlD. Site: TTGTCACA-(5)-TGTGCCAA at -146 (score 7.6). Genes: mtlA (RBAM_004230): PTS system, mannitol-specific IIC component (EC 2.7.1.69) / PTS system, mannitol-specific IIB component (EC 2.7.1.69); mtlF (RBAM_004240): PTS system, mannitol-specific IIA component (EC 2.7.1.69); mtlD (RBAM_004250): Mannitol-1-phosphate 5-dehydrogenase (EC 1.1.1.17).
- mtlR. Site: CTGTCACA-(6)-AGTGCCAA at -147 (score 7.6). Genes: mtlR (RBAM_004390): Transcriptional activator of mannitol metabolism, BglG family.
